Reaction class: C8x-C8y:*-O5x:C8x+N5x-C8x+N4x; N5x-N4x:*-*:C8x+C8y-C8y+C8y
KEGG reaction class RC00787 (atom-type changes at the reaction centre, the different atoms and the matched atoms)

Substrate-product pairs:
* Pterin / Isoxanthopterin
* Quinoline / 2(1H)-Quinolinone
* 4-Quinolinecarboxylic acid / 2-Oxo-1,2-dihydroquinoline-4-carboxylate

Reactions:
* Pterin + Oxygen <=> Isoxanthopterin (R02816)
* Quinoline + Acceptor + H2O <=> 2(1H)-Quinolinone + Reduced acceptor (R05152)
* 4-Quinolinecarboxylic acid + Acceptor + H2O <=> 2-Oxo-1,2-dihydroquinoline-4-carboxylate + Reduced acceptor (R05183)
